MNXR206193: reaction in the MetaNetX namespace

Reaction: diphosphate + AMP + 4-({[({[(2R,3S,4R,5R)-5-(6-amino-9H-purin-9-yl)-4-hydroxy-3-(phosphonooxy)oxolan-2-yl]methoxy}(hydroxy)phosphoryl)oxy](hydroxy)phosphoryl}oxy)-2-hydroxy-N-{2-[(2-{[2-(4-hydroxyphenyl)acetyl]sulfanyl}ethyl)-C-hydroxycarbonimidoyl]ethyl}-3,3-dimethylbutanimidic acid = 4 H(+) + ATP + CoA + 4-hydroxyphenylacetate
Mass and charge balanced.

The same reaction in each source database:
- VMH PACCOAL2r: ATP + Coenzyme A + 4-hydroxyphenylacetate => Diphosphate + AMP + 4-Hydroxyphenylacetyl-CoA
